MNXR165547: Latia-luciferin monooxygenase (demethylating)

Reaction: AH2 + Latia luciferin + 2 O2 = CO2 + A + formate + oxidized Latia luciferin + hnu + H2O
Not balanced or not checked.
Compounds:
- AH2 (MNXM1105763; chebi:17499), H4*, charge 0, SMILES [H][*]([H])([H])[H]
- Latia luciferin (MNXM4650; chebi:17269), C15H24O2, charge 0, SMILES CC1=C(CC/C(C)=C/OC=O)C(C)(C)CCC1
- O2 (MNXM735438; chebi:15379), O2, charge 0, SMILES O=O
- CO2 (MNXM13; chebi:16526), CO2, charge 0, SMILES O=C=O
- A (MNXM35; chebi:13193), H4*, charge 0, SMILES [H][*]([H])([H])[H]
- formate (MNXM39; chebi:15740), CHO2, charge -1, SMILES [H]C(=O)[O-]
- oxidized Latia luciferin (MNXM4763; chebi:18015), C13H22O, charge 0, SMILES CC(=O)CCC1=C(C)CCCC1(C)C
- hnu (MNXM517; chebi:30212)
- H2O (WATER; mnx:WATER), H2O, charge 0, SMILES [H]O[H]
EC numbers: 1.14.99.21 (Latia-luciferin monooxygenase (demethylating))

The same reaction in each source database:
- Rhea 12677: Latia luciferin + AH2 + 2 O2 = oxidized Latia luciferin + hnu + formate + A + CO2 + H2O + H(+)
